Fabp1, fatty acid binding protein 1, liver (Rattus norvegicus)
============================================================

Lipid-related gene in the LIPID MAPS Proteome Database (LMP012402). Gene ID 24360. UniProt P02692.

Synonyms: SCP; p14; SCP.; Fabplg; L-FABP;
Alternate names: fatty acid-binding protein, liver; Z-protein; squalene- and sterol-carrier protein; liver-type fatty acid-binding protein;
Map Location: 4q32
Summary: binds oleic acid and other hydrophobic ligands; may play a role in hepatocyte cell proliferation; may transport activated chemical carcinogens [RGD, Feb 2006]
Function: Binds free fatty acids and their coenzyme A derivatives, bilirubin, and some other small molecules in the cytoplasm. May be involved in intracellular lipid transport.
Ptm: Deamidation and transpeptidation at the beta carboxyl of Asn- 105 forms an isoaspartyl residue found in an isoform of the DE-III fraction. This rearrangement gives rise to an extra negative charge carried by the acid form
Similarity: Belongs to the calycin superfamily. Fatty-acid binding protein (FABP) family
Subcellular Location: Cytoplasm.
KEGG pathways: Fat digestion and absorption; PPAR signaling pathway
Reactome pathways: Fatty acid, triacylglycerol, and ketone body metabolism; Metabolism; Metabolism of lipids and lipoproteins; PPARA activates gene expression; Regulation of lipid metabolism by Peroxisome proliferator-activated receptor alpha (PPARalpha)
GO function: antioxidant activity (IEA); bile acid binding (IMP); chromatin binding (IEA); drug binding (IPI); fatty acid binding (IDA); long-chain fatty acid transporter activity (IMP); lysophospholipid transporter activity (IC); phospholipid binding (IMP)
GO process: cellular response to hydrogen peroxide (IEA); cellular response to hypoxia (IEA); intestinal absorption (IDA); long-chain fatty acid transport (IMP); lysophospholipid transport (IC); mitotic nuclear division (TAS); negative regulation of apoptotic process (IEA); negative regulation of cysteine-type endopeptidase activity involved in apoptotic process (IEA); positive regulation of cell proliferation (IEP); positive regulation of fatty acid beta-oxidation (IDA); positive regulation of hydrolase activity (IDA); transport (IEP)
GO component: apical cortex (IDA); cytoplasm (IDA); cytosol (IDA); extracellular vesicular exosome (IEA); nucleus (IDA); peroxisomal matrix (IDA)
Domains: Calycin; Calycin-like; Cytosolic fatty-acid binding